Pathway: 7-cyano-7-deazaguanine biosynthesis
Organism: Shewanella sp. (strain ANA-3)

Class: Purine metabolism

Member: 7-cyano-7-deazaguanine synthase, gene queC (Shewana3_2164), UniProt A0KX75, EC 6.3.4.20
  7-carboxy-7-carbaguanine + NH4(+) + 2 ATP => 7-cyano-7-carbaguanine + 2 AMP + 2 diphosphate + 2 H(+) [RHEA:27982]
  7-carboxy-7-carbaguanine + ATP + H(+) => 7-carboxyadenylyl-7-carbaguanine + diphosphate [RHEA:85175]
  7-carboxyadenylyl-7-carbaguanine + NH4(+) => 7-amido-7-carbaguanine + AMP + 2 H(+) [RHEA:85179]
  7-amido-7-carbaguanine + ATP => 7-iminomethyladenylyl-7-carbaguanine + diphosphate [RHEA:85183]
  7-iminomethyladenylyl-7-carbaguanine => 7-cyano-7-carbaguanine + AMP + H(+) [RHEA:85187]
  Cofactors: Zn(2+)
  Function: Catalyzes the ATP-dependent conversion of 7-carboxy-7-deazaguanine (CDG) to 7-cyano-7-deazaguanine (preQ(0)).
  Evidence for the pathway: by sequence model
